Slc1a2 (MGI:MGI:101931)
Organism: Mus musculus
Type: Gene Ontology causal activity model

Annotated activities:
- Slc1a2 has L-glutamate transmembrane transporter activity [mutant phenotype: PMID 15009636]
- Slc1a2 has glutamate:sodium symporter activity [direct assay: PMID 7698742]
- Slc1a2 acts causally upstream of or within telencephalon development (results in development of telencephalon) [mutant phenotype: PMID 9180080]
- Slc1a2 acts causally upstream of or within response to xenobiotic stimulus (occurs in retina) [mutant phenotype: PMID 9539795]
- Slc1a2 acts causally upstream of or within response to wounding [mutant phenotype: PMID 9180080]
- Slc1a2 acts causally upstream of or within response to xenobiotic stimulus [mutant phenotype: PMID 9180080]
- Slc1a2 acts causally upstream of or within nervous system development [mutant phenotype: PMID 9180080]
- Slc1a2 acts causally upstream of or within cellular response to stimulus [mutant phenotype: PMID 16197522]
- Slc1a2 acts causally upstream of or within visual behavior [mutant phenotype: PMID 16197522]
- Slc1a2 acts causally upstream of or within response to light stimulus (occurs in retina) [mutant phenotype: PMID 9539795]
- Slc1a2 acts causally upstream of or within response to amino acid [mutant phenotype: PMID 9180080]
- Slc1a2 acts causally upstream of or within positive regulation of D-glucose import across plasma membrane [mutant phenotype: PMID 16197522]
- Slc1a2 acts causally upstream of or within multicellular organism growth [mutant phenotype: PMID 9180080]
- Slc1a2 acts causally upstream of or within monoatomic anion transmembrane transport [direct assay: PMID 24307171]
- Slc1a2 acts causally upstream of or within adult behavior [mutant phenotype: PMID 9180080]
- Slc1a2 acts causally upstream of or within L-glutamate transmembrane transport [direct assay: PMID 7698742]
- Slc1a2 has monoatomic anion transmembrane transporter activity [direct assay: PMID 24307171]
Other statements:
- Slc1a2 (located in axolemma (part of spinal cord marginal layer; part of neuron)) [direct assay: PMID 9671661]
- Slc1a2 (located in axon (part of neuron; part of spinal cord marginal layer)) [direct assay: PMID 9671661]
- Slc1a2 (located in membrane) [direct assay: PMID 29350434]
- Slc1a2 (located in plasma membrane) [curator inference: PMID 7698742]
- Slc1a2 (located in plasma membrane) [direct assay: PMID 24307171]